The POU Factor Ventral Veins Lacking/Drifter Directs the Timing of Metamorphosis through Ecdysteroid and Juvenile Hormone Signaling
The POU Factor Ventral Veins Lacking/Drifter Directs the Timing of Metamorphosis through Ecdysteroid and Juvenile Hormone Signaling. CeCe Cheng, et al. PLoS Genet. 2014 Jun;10(6):e1004425. PMC4063743, F10

Vvl influences JH production via jhamt expression and hence the timing of metamorphosis. Vvl also regulates the biosynthesis of ecdysteroids and the molting pathway.
